Organism: Homo sapiens

Steps in order:

Reaction 1: LXR binds the PLIN1 gene
The Reactome event shows liver X receptor (LXR or NR1H2 or NR1H3)-mediated regulation of the perilipin 1 (PLIN1) gene by naturally occurring NR1H2,3 agonists, oxysterols. This event is based on the data reported for the synthetic agonist GW3965 (Stenson BM et al. 2011). Upon activation by GW3965, NR1H2 (or NR1H3) was found to bind to the proximal regions of the PLIN1 promoter to downregulate PLIN1 expression in differentiated human and murine adipocytes. By selective knockdown of either NR1H2 or NR1H3 using siRNA in human adipocytes, NR1H3 (LXRα) was shown to be the major isoform mediating the lipolysis-related effects of NR1H2,3 (Stenson BM et al. 2011).
Inputs: LXR:RXR + PLIN1 gene + LXR ligand
Outputs: PLIN1 gene:NR1H2,3:RXR:NR1H2,3 ligand
Takes place in: nucleoplasm
Where:
  LXR:RXR = any of NR1H2:RXRA, NR1H3:RXRB, NR1H3:RXRA
  NR1H2:RXRA = complex of RXRA, NR1H2
  NR1H3:RXRB = complex of RXRB, NR1H3
  NR1H3:RXRA = complex of RXRA, NR1H3
  LXR ligand = any of 24(S),25-EC, 22R-hydroxycholesterol, Cerebrosterol, 27-OH-CHOL
  24(S),25-EC = 24(S),25-epoxycholesterol
  22R-hydroxycholesterol = (22R)-22-hydroxycholesterol
  Cerebrosterol = (24S)-24-hydroxycholesterol
  27-OH-CHOL = (25R)-cholest-5-ene-3beta,26-diol
  PLIN1 gene:NR1H2,3:RXR:NR1H2,3 ligand = complex of LXR:RXR, PLIN1 gene, LXR ligand
Evidence (PubMed): 21030586
Followed by: step 2

Reaction 2: Expression of PLIN1 regulated by NR1H2 or NR1H3
The perilipin 1 (PLIN1) gene is transcribed to yield mRNA and the mRNA is translated to yield protein. Liver X receptors (LXRα, NR1H2,3) up-regulate basal human adipocyte lipolysis partially through NR1H2,3 binding to the PLIN1 promoter and down-regulation of PLIN1 expression (Stenson BM et al. 2011). By selective knockdown of either NR1H2 or NR1H3, NR1H3 was found to be the major isoform mediating the lipolysis-related effects of NR1H2,3. The Reactome event of NR1H2,3-regulated expression of PLIN1 is inferred from the analogous event regulated by a synthetic NR1H2,3 agonist GW3965 (Stenson BM et al. 2011).
Inputs: PLIN1 gene [nucleoplasm]
Outputs: PLIN1 [lipid droplet]
Inhibited by: PLIN1 gene:NR1H2,3:RXR:NR1H2,3 ligand [nucleoplasm]
Evidence (PubMed): 21030586

Members (5): NR1H2, NR1H3, PLIN1, RXRA, RXRB

These steps make up the pathway: LXRs regulate gene expression linked to triglyceride lipolysis in adipose
Reactome R-HSA-9031528

Part of: LXR-mediated signaling

Adipose tissue triglycerides (TGs) represent the major energy store of the body. During adipocyte lipolysis triglycerides (TGs) are hydrolyzed into free fatty acids (FFAs) and glycerol by the action of adipose triglyceride lipase (ATGL, encoded by PNPLA2), then hormone-sensitive lipase (HSL), which is activated by glucagon and adrenaline (epinephrine) and inhibited by insulin. Both isoforms of liver X receptor, LXRα (NR1H3) and LXRβ (NR1H2), are expressed in mature mouse and human adipocytes (Juvet LK et al. 2003). Expression of NR1H3 is up-regulated during adipocyte differentiation (Juvet LK et al. 2003; Darimont C et al. 2006). Ligand activation of LXRs (NR1H2 or NR1H3) can induce adipocyte lipolysis and FFA oxidation (Stenson BM et al. 2011; Ross SE et al. 2002). For instance, in mouse 3T3L1 adipocytes and human primary adipocytes, LXR activation led to an increase in basal, but not hormone-stimulated, lipolysis as measured by glycerol release (Ross SE et al. 2002; Stenson BM et al. 2011). Another study showed that administration of synthetic ligands of NR1H2/ NR1H3, T0901317 or GW3965, to mice resulted in smaller adipocytes and increased serum free fatty acid and glycerol concentrations, suggesting increased adipocyte lipolysis (Commerford SR et al. 2007). Further, microarray analysis of human adipocytes following NR1H3 or NR1H2 activation revealed altered gene expression of several lipolysis-regulating proteins such as perilipin1 (PLIN1), which was also confirmed by quantitative real-time PCR (Stenson BM et al. 2011). Selective knockdown of either NR1H2 or NR1H3 showed that NR1H3 (LXRα) was the major isoform mediating the lipolysis-related effects of LXR agonists (Stenson BM et al. 2011). In addition, the absence of NR1H3 (LXRα) in mouse adipose tissue resulted in elevated adiposity through a decrease of both lipolytic and oxidative capacities in white adipose tissue (Dib L et al. 2014).
Evidence (PubMed): 12138207, 22370853, 17717069, 21030586, 12554745, 16298468, 24259533